A mathematical model (Neurospora crassa OR74A)

Compartments: cytosol (size 1) GO:0005829; nucleus (size 1) GO:0005634

Species
- s-Frq_1 [cytosol]: symbol E1F; initial 0.43076; UniProt P19970 frq
- l-Frq_1 [cytosol]: symbol E1Fp; initial 0.45583; UniProt P19970 frq
- WC-1_1 [cytosol]: symbol E1W; initial 5.84748; UniProt Q01371 wc-1
- s-Frq_2 [cytosol]: symbol E2F; initial 0.10647; UniProt P19970 frq
- l-Frq_2 [cytosol]: symbol E2Fp; initial 0.09872; UniProt P19970 frq
- WC-1_2 [cytosol]: symbol E2W; initial 5.70265; UniProt Q01371 wc-1
- tot Frq [nucleus]: symbol Frq_tot; initial 0; UniProt P19970 frq
- Frq mRNA [nucleus]: symbol MF; initial 0.6935; CHEBI:33699; KEGG C00046; UniProt P19970 frq
- WC-1 mRNA [nucleus]: symbol MW; initial 1.2689; CHEBI:33699; KEGG C00046; UniProt Q01371 wc-1
- s-Frq [nucleus]: symbol PF; initial 0.06565; UniProt P19970 frq
- l-Frq [nucleus]: symbol PFp; initial 0.07719; UniProt P19970 frq
- WC-1 [nucleus]: symbol PW; initial 26.4393; UniProt Q01371 wc-1
- WC-1* [nucleus]: symbol PWL; initial 0; UniProt Q01371 wc-1
- tot WC-1 [nucleus]: symbol WC1_tot; initial 0; UniProt Q01371 wc-1
- tot l-Frq [nucleus]: symbol lFrq_tot; initial 0; UniProt P19970 frq
- tot s-Frq [nucleus]: symbol sFrq_tot; initial 0; UniProt P19970 frq

Reactions
1. E1Fdeg (degradation): s-Frq_1 [cytosol] => (nothing)
   rate = gam1 * E1F
   GO:0030163
2. E1Fpdeg (degradation): l-Frq_1 [cytosol] => (nothing)
   rate = gam1p * E1Fp
   GO:0030163
3. E1Fptrl (translation): (nothing) => l-Frq_1 [cytosol]
   modifier: Frq mRNA [nucleus] (raises the rate)
   rate = a3p * MF
   GO:0006412
4. E1Ftrl (translation): (nothing) => s-Frq_1 [cytosol]
   modifier: Frq mRNA [nucleus] (raises the rate)
   rate = a3 * MF
   GO:0006412
5. E1Wdeg (degradation): WC-1_1 [cytosol] => (nothing)
   rate = gam2 * E1W
   GO:0030163
6. E1Wtrl (translation): (nothing) => WC-1_1 [cytosol]
   modifiers: WC-1 mRNA [nucleus] (raises the rate), s-Frq [nucleus] (raises the rate), l-Frq [nucleus] (raises the rate)
   rate = (a6 + a7 * (PF + PFp)) * MW
   GO:0006412
7. E2Fdeg (degradation): s-Frq_2 [cytosol] => (nothing)
   rate = gam1 * E2F
   GO:0030163
8. E2Fpdeg (degradation): l-Frq_2 [cytosol] => (nothing)
   rate = gam1p * E2Fp
   GO:0030163
9. E2Fptrl (conformational transition): l-Frq_1 [cytosol] => l-Frq_2 [cytosol]
   rate = f1p * E1Fp
   GO:0016485
10. E2Ftrl (conformational transition): s-Frq_1 [cytosol] => s-Frq_2 [cytosol]
   rate = f1 * E1F
   GO:0016485
11. E2Wdeg (degradation): WC-1_2 [cytosol] => (nothing)
   rate = gam2 * E2W
   GO:0030163
12. E2Wtrl (conformational transition): WC-1_1 [cytosol] => WC-1_2 [cytosol]
   rate = f2 * E1W
   GO:0016485
13. MFdeg (degradation): Frq mRNA [nucleus] => (nothing)
   rate = d1 * MF / (MF + b5)
   GO:0006402
14. MFtrn (transcription): (nothing) => Frq mRNA [nucleus]
   modifiers: s-Frq [nucleus] (lowers the rate), l-Frq [nucleus] (lowers the rate), WC-1 [nucleus] (raises the rate), WC-1* [nucleus] (raises the rate)
   rate = a1 * PWL^n / ((1 + (PF + PFp) / b1) * (PWL^n + b2^n)) + a2 * PW^m / ((1 + (PF + PFp) / b3) * (PW^m + b4^m))
   GO:0006351
15. MWdeg (degradation): WC-1 mRNA [nucleus] => (nothing)
   rate = d3 * MW / (MW + b8)
   GO:0006402
16. MWtrn (transcription): (nothing) => WC-1 mRNA [nucleus]
   modifier: WC-1* [nucleus] (raises the rate)
   rate = a4 + a5 * PWL^k / (PWL^k + b7^k)
   GO:0006351
17. PFdeg (degradation): s-Frq [nucleus] => (nothing)
   rate = d2 * PF
   GO:0030163
18. PFpdeg (degradation): l-Frq [nucleus] => (nothing)
   rate = d2p * PFp
   GO:0030163
19. PFptrl (transport): l-Frq_2 [cytosol] => l-Frq [nucleus]
   rate = f1p * E2Fp
   GO:0006606
20. PFtrl (transport): s-Frq_2 [cytosol] => s-Frq [nucleus]
   rate = f1 * E2F
   GO:0006606
21. PWLdeg (degradation): WC-1* [nucleus] => (nothing)
   rate = d5 * PWL / (PWL + b10)
   GO:0030163
22. PWdeg (degradation): WC-1 [nucleus] => (nothing)
   rate = d4 * PW / (PW + b9)
   GO:0030163
23. PWtrl (transport): WC-1_2 [cytosol] => WC-1 [nucleus]
   rate = f2 * E2W
   GO:0006606
24. PWtrs (conformational transition): WC-1 [nucleus] <=> WC-1* [nucleus]
   rate = r1 * amp * PW * (1 + tanh(24 * (time - 24 * floor(time / 24) - dawn))) * (1 - tanh(24 * (time - 24 * floor(time / 24) - dusk))) / 4 - r2 * PWL
   GO:0051091, GO:0016037

Rules and equations
- WC1_tot = PW + PWL + E1W + E2W
- Frq_tot = sFrq_tot + lFrq_tot
- lFrq_tot = PFp + E2Fp + E1Fp
- sFrq_tot = PF + E2F + E1F

Parameters
a1 = 24.9736; a2 = 3.59797; a3 = 0.2834; a3p = 0.34578; a4 = 0.46227; a5 = 0.02917; a6 = 0.20695; a7 = 3.02856; amp = 0; b1 = 0.00209; b10 = 93.0366; b2 = 2.13476
b3 = 0.08039; b4 = 0.45859; b5 = 0.13056; b6 = 0; b7 = 2.96739; b8 = 0.11167; b9 = 81.1038; d1 = 1.43549; d2 = 0.21251; d2p = 0.18191; d3 = 0.50309; d4 = 3.36641
d5 = 0.41085; dawn = 12; dusk = 24; f1 = 0.09292; f1p = 0.09588; f2 = 0.14979; gam1 = 0.34603; gam1p = 0.40119; gam2 = 0.00028; k = 2.18234; m = 1.34979; n = 1.02419
r1 = 2.71574; r2 = 35.4001

This is akman1 (SBML model, repository ICB-DCM/solverstudy).

Organism: Neurospora crassa OR74A